One subsystem of Published model iRS1563, a genome-scale metabolic model of Zea mays: 1 reaction.
The model file names no subsystems; reactions are grouped by the subsystem or pathway that their identifiers have in BiGG, VMH, KEGG or MetaCyc, so a group may be only a fragment of its pathway.

reaction | equation | compartment | EC | gene rule | PMID
GGTT | Isopentenyl diphosphate + Geranylgeranyl diphosphate <-> Diphosphate + all-trans-Pentaprenyl diphosphate | cytoplasm | - | - | -

Subsystem: ophiobolin F biosynthesis